Organism: Homo sapiens
Assembly: Hetero-52 mer

Components:
- precursor messenger RNA (CHEBI:139356), 1 copy
- the complex Retention and splicing complex (CPX-26447), 1 copy
- RNF113A (E3 ubiquitin-protein ligase RNF113A, UniProt O15541), 1 copy
- PLRG1 (Pleiotropic regulator 1, UniProt O43660), 1 copy
- AQR (RNA helicase aquarius, UniProt O60306), 1 copy
- SF3B1 (Splicing factor 3B subunit 1, UniProt O75533), 1 copy
- SNRNP200 (U5 small nuclear ribonucleoprotein 200 kDa helicase, UniProt O75643), 1 copy
- SNRPB2 (U2 small nuclear ribonucleoprotein B'', UniProt P08579), 1 copy
- SNRPA1 (U2 small nuclear ribonucleoprotein A', UniProt P09661), 1 copy
- SNRPB (Small nuclear ribonucleoprotein-associated proteins B and B', UniProt P14678), 2 copies
- BUD31 (Protein BUD31 homolog, UniProt P41223), 1 copy
- SNRPE (Small nuclear ribonucleoprotein E, UniProt P62304), 2 copies
- SNRPF (Small nuclear ribonucleoprotein F, UniProt P62306), 2 copies
- SNRPG (Small nuclear ribonucleoprotein G, UniProt P62308), 2 copies
- SNRPD1 (Small nuclear ribonucleoprotein Sm D1, UniProt P62314), 2 copies
- SNRPD2 (Small nuclear ribonucleoprotein Sm D2, UniProt P62316), 2 copies
- SNRPD3 (Small nuclear ribonucleoprotein Sm D3, UniProt P62318), 2 copies
- SF3A3 (Splicing factor 3A subunit 3, UniProt Q12874), 1 copy
- PPIL2 (RING-type E3 ubiquitin-protein ligase PPIL2, UniProt Q13356), 1 copy
- SF3B2 (Splicing factor 3B subunit 2, UniProt Q13435), 1 copy
- SNW1 (SNW domain-containing protein 1, UniProt Q13573), 1 copy
- EFTUD2 (116 kDa U5 small nuclear ribonucleoprotein component, UniProt Q15029), 1 copy
- SF3B3 (Splicing factor 3B subunit 3, UniProt Q15393), 1 copy
- SF3B4 (Splicing factor 3B subunit 4, UniProt Q15427), 1 copy
- SF3A2 (Splicing factor 3A subunit 2, UniProt Q15428), 2 copies
- SF3A1 (Splicing factor 3A subunit 1, UniProt Q15459), 1 copy
- PRPF8 (Pre-mRNA-processing-splicing factor 8, UniProt Q6P2Q9), 1 copy
- CWC27 (Spliceosome-associated protein CWC27 homolog, UniProt Q6UX04), 1 copy
- PHF5A (PHD finger-like domain-containing protein 5A, UniProt Q7RTV0), 1 copy
- SRRM1 (Serine/arginine repetitive matrix protein 1, UniProt Q8IYB3), 1 copy
- SNRNP40 (U5 small nuclear ribonucleoprotein 40 kDa protein, UniProt Q96DI7), 1 copy
- CDC5L (Cell division cycle 5-like protein, UniProt Q99459), 1 copy
- SF3B5 (Splicing factor 3B subunit 5, UniProt Q9BWJ5), 1 copy
- CRNKL1 (Crooked neck-like protein 1, UniProt Q9BZJ0), 1 copy
- CWC22 (Pre-mRNA-splicing factor CWC22 homolog, UniProt Q9HCG8), 1 copy
- XAB2 (Pre-mRNA-splicing factor SYF1, UniProt Q9HCS7), 1 copy
- RBM22 (Pre-mRNA-splicing factor RBM22, UniProt Q9NW64), 1 copy
- CWC15 (Spliceosome-associated protein CWC15 homolog, UniProt Q9P013), 1 copy
- PPIE (Peptidyl-prolyl cis-trans isomerase E, UniProt Q9UNP9), 1 copy
- SRRM2 (Serine/arginine repetitive matrix protein 2, UniProt Q9UQ35), 1 copy
- SF3B6 (Splicing factor 3B subunit 6, UniProt Q9Y3B4), 1 copy
- RNA URS00006767A8_9606, 1 copy
- RNA URS00006A1489_9606, 1 copy
- RNA URS000075BAAE_9606, 1 copy

All protein subunits: AQR, BUD13, BUD31, CDC5L, CRNKL1, CWC15, CWC22, CWC27, EFTUD2, PHF5A, PLRG1, PPIE, PPIL2, PRPF8, RBM22, RBMX2, RNF113A, SF3A1, SF3A2, SF3A3, SF3B1, SF3B2, SF3B3, SF3B4, SF3B5, SF3B6, SNIP1, SNRNP200, SNRNP40, SNRPA1, SNRPB, SNRPB2, SNRPD1, SNRPD2, SNRPD3, SNRPE, SNRPF, SNRPG, SNW1, SRRM1, SRRM2, XAB2
PDB structures: 8I0R
Evidence: physical interaction evidence used in manual assertion (ECO:0000353); emdb:EMD-35107
References: PMID 29360106, PMID 39068178, PMID 30315277, PMID 36526860, PMID 31476650, PMID 38658629, PMID 29361316

Complex: Major Spliceosomal B-act-I complex
Complex Portal accession: CPX-26448
Also called: Early B-act spliceosome complex

Early-form of the activated B (B-act) spliceosome. B-act is activated but not catalytically primed; it is functionally blocked prior to the first catalytic step of splicing. The B to B-act to post-B-act transition involves at least six stages, pre-B-act, B-act-I (this complex), B-act-II, B-act-III, B-act-IV and post-B-act. The spliceosome executes pre-mRNA splicing through a highly dynamic series of compositional and conformational transitions encompassing assembly, activation, catalysis and disassembly of a highly dynamic structure, involving the binding and release of the small nuclear RNAs (snRNA) and protein factors which remove intronic sequence from pre-mRNA. Spliceosome stages are characterized as E, A, B and remodelling of the pre-catalytic spliceosome (B complex) into the activated spliceosome (B-act) and subsequently, the catalytically activated spliceosome (C* complex) to carry out two RNA-catalysed transesterification reactions that lead to intron removal and splicing together of the flanking 5' and 3'-exons. B-act in humans bears little resemblance to the B complex. The B to B-act to C transitions involve extensive re-shuffling of spliceosome components; the B-act to C transition, propelled by the ATPase helicases is less dramatic compared to the B to B-act transition but involves a flux of considerably more proteins than the C to C* and P (post-catalytic spliceosome) to ILS (intron lariat spliceosome) transitions, which is driven by the ATPase/helicases DHX38 and DHX8, respectively.

Properties: U4 and U6 snRNP proteins (excepting U6 snRNA), including the LSM-RING proteins are lost or are under-represented (relative to the B complex) in B-act complexes. Activation of the B spliceosome (CPX-26429) is initiated by unwinding the U4/U6 duplex (CPX-26418) by the RNA helicase SNRNP200, destabilizing U4 snRNA, allowing U6 snRNP free to form short duplexes with U2 as well as U6 which together, coordinate the metal ions important for splicing catalysis. SNRNP200 driven remodelling, releases U4 snRNP and B-complex specific proteins and the recruitment of splicing factors, some IBC (CPX-8065) components, the NTC (CPX-5824) complex or specific components from it, following which, the B-act is subsequently remodelled by DHX16 (O60231) into the post-B-act complex.

Gene Ontology: spliceosomal complex (GO:0005681); mRNA splicing, via spliceosome (GO:0000398)